Organism: Clostridium botulinum (strain 657 / Type Ba4)

Sub-pathway: coproporphyrinogen-III from 5-aminolevulinate
Step 2 of 4: Porphobilinogen deaminase, gene hemC (CLJ_B0971), UniProt C3L2Z3, EC 2.5.1.61
  4 porphobilinogen + H2O = hydroxymethylbilane + 4 NH4(+) [RHEA:13185]
  Cofactors: dipyrromethane
  Evidence for the pathway: by sequence model

Pathway: protoporphyrin-IX biosynthesis (porphyrin-containing compound metabolism) in Clostridium botulinum (strain 657 / Type Ba4).
